DTTP biosynthesis in Brucella ovis (strain ATCC 25840 / 63/290 / NCTC 10512)

Class: Pyrimidine metabolism

Member: Thymidylate synthase, gene thyA (BOV_1355), UniProt A5VRE7, EC 2.1.1.45
  dUMP + (6R)-5,10-methylene-5,6,7,8-tetrahydrofolate = 7,8-dihydrofolate + dTMP [RHEA:12104]
  Location: Cytoplasm
  Function: Catalyzes the reductive methylation of 2'-deoxyuridine-5'-monophosphate (dUMP) to 2'-deoxythymidine-5'-monophosphate (dTMP) while utilizing 5,10-methylenetetrahydrofolate (mTHF) as the methyl donor and reductant in the reaction, yielding dihydrofolate (DHF) as a by-product. This enzymatic reaction provides an intracellular de novo source of dTMP, an essential precursor for DNA biosynthesis.
  Evidence for the pathway: by sequence model
